MNXR186257: reaction in the MetaNetX namespace

Reaction: ATP (MNXM3) + dADP (MNXM735047) = ADP (MNXM40333)
Not balanced or not checked.
Compounds:
- ATP (MNXM3; chebi:30616), C10H12N5O13P3, charge -4, SMILES NC1=NC=NC2=C1N=CN2[C@@H]1O[C@H](COP(=O)([O-])OP(=O)([O-])OP(=O)([O-])[O-])[C@@H](O)[C@H]1O
- dADP (MNXM735047; chebi:57667), C10H12N5O9P2, charge -3, SMILES NC1=NC=NC2=C1N=CN2[C@H]1C[C@H](O)[C@@H](COP(=O)([O-])OP(=O)([O-])[O-])O1
- ADP (MNXM40333; chebi:456216), C10H12N5O10P2, charge -3, SMILES NC1=NC=NC2=C1N=CN2[C@@H]1O[C@H](COP(=O)([O-])OP(=O)([O-])[O-])[C@@H](O)[C@H]1O

The same reaction in each source database:
- ModelSEED rxn45359: ATP + dADP = ADP
